DDX1: pathway-derived functional interactions
Reactome functional interaction network. Organism: Homo sapiens.

- DDX1 is functionally linked, without direction, to [same complex] C2ORF49, FAM98B, RTCB, RTRAF, ZBTB8OS.